Transcriptomic Analysis of Light-Induced Genes in Nasonia vitripennis: Possible Implications for Circadian Light Entrainment Pathways
Transcriptomic Analysis of Light-Induced Genes in Nasonia vitripennis: Possible Implications for Circadian Light Entrainment Pathways. Yifan Wang, et al. Biology (Basel). 2023 Sep;12(9):1215. PMC10525998, F10

A model for the light entrainment mechanism of the circadian clock of Nasonia. Light is perceived by the rhodopsin photoreceptor cells (including blue, green, and ocellary red photoreceptor classes). The information is transmitted to clock neurons through neurotransmitters—possibly glutamate and/or GABA. This neurotransmission regulates glutamate receptors, NMDA receptors, and/or GABA receptors and potentially cause the influx of glutamate, GABA, and Ca2+. This neuronal signaling then activates the CREB/CRE signaling pathway and AP-1 signaling pathway, leading to the upregulation of cry2 and npas2 gene expression. npas2 may also contribute to the upregulation of cry2 expression. Eventually, upregulation of cry2 results in CRY2/PER heterodimerization and resets the clock by inhibiting CLK-/CYC-controlled gene expression.

Automatic matches of the figure's words to Homo sapiens gene names (unchecked): CLOCK, CRY2, NPAS2
